Pathway figure: Enzymatic pathways involved in the synthesis of the endogenous DMTs
Paper: Indolethylamine-N-methyltransferase Polymorphisms: Genetic and Biochemical Approaches for Study of Endogenous N,N,-dimethyltryptamine. Jon G. Dean. Front Neurosci. 2018;12:232. PMC5924808, F1

Caption: Enzymatic pathways involved in the synthesis of the endogenous DMTs. Dietary tryptophan is the precursor for synthesis of serotonin (5-HT), melatonin, DMT, and 5-HO-DMT (bufotenine). DMT is synthesized via decarboxylation of tryptophan by AADC to produce tryptamine which is then double-methylated utilizing AdoMet as a methyl donor (rightmost pathway). Tryptophan can also be converted to 5-HT via hydroxylation by tryptophan hydroxylase and decarboxylation by AADC (leftmost pathway). 5-HT can be converted to melatonin via addition of an acetyl group by N-acetyl transferase and methylation by 5-hydroxyindole-O-methyltransferase, or can alternatively be converted to bufotenine via methylation by INMT. Polymorphisms in these enzymes, the receptors their products bind to (e.g., 5-HT2A), and/or the metabolic enzymes that degrade their products (e.g., MAO) could affect the levels and effects of the endogenous DMTs through multiple permutations of SNPs as discussed throughout the manuscript.
